Organism: Homo sapiens
Source: CollecTRI2
Regulator class: candidate transcription cofactor
Content: signed links from curated resources and from text mining of abstracts (ExTRI2); counts in brackets are statements of an increase or a decrease

Activated targets (12):
- ABCA1 (ATP binding cassette subfamily A member 1): ExTRI2; PMID 24365238
- AFG3L2 (AFG3 like matrix AAA peptidase subunit 2): ExTRI2; PMID 20236222
- AKT1 (AKT serine/threonine kinase 1): ExTRI2; PMID 29236322
- CCL3 (C-C motif chemokine ligand 3): ExTRI2; PMID 32221289
- CDH1 (cadherin 1): ExTRI2 (3 up, 0 down); PMID 34460092
- CRTC2 (CREB regulated transcription coactivator 2): ExTRI2; PMID 32046043
- FKBP3 (FKBP prolyl isomerase 3): ExTRI2; PMID 21812934
- MTOR (mechanistic target of rapamycin kinase): ExTRI2; PMID 29236322
- PPARG (peroxisome proliferator activated receptor gamma): ExTRI2 (2 up, 0 down); PMID 17951580
- RPS6KB1 (ribosomal protein S6 kinase B1): ExTRI2; PMID 29236322
- SFTPB (surfactant protein B): ExTRI2; PMID 16461352
- TNF (tumor necrosis factor): ExTRI2; PMID 37457706

Repressed targets (10):
- SIRT1 (sirtuin 1): ExTRI2 (0 up, 7 down); PMID 21459329, 21921080, 34199944
- MYC (MYC proto-oncogene, bHLH transcription factor): ExTRI2; PMID 19364882
- SREBF1 (sterol regulatory element binding transcription factor 1): ExTRI2 (0 up, 2 down); PMID 24365238
- FN1 (fibronectin 1): ExTRI2; PMID 25133494
- CYP19A1 (cytochrome P450 family 19 subfamily A member 1): ExTRI2 (0 up, 2 down); PMID 37351597
- FAS (Fas cell surface death receptor): ExTRI2; PMID 24895135
- TOP2B (DNA topoisomerase II beta): ExTRI2; PMID 21228215
- TNFRSF10B (TNF receptor superfamily member 10b): ExTRI2; PMID 24895135
- APEX1 (apurinic/apyrimidinic endodeoxyribonuclease 1): ExTRI2; PMID 25724268, 33649352
- SMAD7 (SMAD family member 7): ExTRI2; PMID 25133494

Targets with no sign in the literature, given a positive sign by the database's default rules (14):
- SH3BP2 (SH3 domain binding protein 2): ExTRI2; PMID 23332125
- PMAIP1 (phorbol-12-myristate-13-acetate-induced protein 1): ExTRI2; PMID 16946705
- CDH2 (cadherin 2): ExTRI2; PMID 34460092
- TET1 (tet methylcytosine dioxygenase 1): ExTRI2; PMID 35382873
- PARP1 (poly(ADP-ribose) polymerase 1): ExTRI2; PMID 31129062, 11358842
- PPARGC1A (PPARG coactivator 1 alpha): ExTRI2; PMID 26432600
- NFE2L2 (NFE2 like bZIP transcription factor 2): ExTRI2; PMID 37188809
- CBX5 (chromobox 5): ExTRI2; PMID 18676401
- TET2 (tet methylcytosine dioxygenase 2): ExTRI2; PMID 35382873
- POLB (DNA polymerase beta): ExTRI2; PMID 33649352
- RAD51 (RAD51 recombinase): ExTRI2; PMID 29467415
- TRIM28 (tripartite motif containing 28): ExTRI2; PMID 18676401
- POLD3 (DNA polymerase delta 3, accessory subunit): ExTRI2; PMID 37463936
- WRN (WRN RecQ like helicase): ExTRI2; PMID 15292449

Regulator: PARP2 (poly(ADP-ribose) polymerase 2)
